PLS1: innate immunity interactions
Curated in InnateDB. Organism: Homo sapiens.

- ISG15 interacts with PLS1 (physical association). affinity chromatography technology, PMID 16009940; unspecified method, epithelial cell, cervical cancer cell line, PMID 16009940